Reaction: PMF (MNXM01) [side 1] + hexanoate (MNXM1653) [side 1] = PMF (MNXM01) [side 2] + hexanoate (MNXM1653) [side 2]
Mass and charge balanced. Transport between compartments.

The same reaction in each source database:
- BiGG: H+ [cytosol] + Hexanoate (n-C6:0) [cytosol] = H+ [periplasm] + Hexanoate (n-C6:0) [periplasm]
- ModelSEED: H+ [outside] + Hexanoate [outside] = H+ [inside] + Hexanoate [inside]

Names: Hexanoate transport via proton symport, reversible (periplasm); hexanoate transport via proton symport, reversible (periplasm); HEXt2rpp; Hexanoic acid transport via proton symport; hexanoate transport via proton symport, reversible

Source identifiers: BiGG HEXt2rpp, ModelSEED rxn08714, ModelSEED rxn12596
MetaNetX MNXR100622
